Pathway figure: Mevalonate pathway
Paper: Isoprenoids and Related Pharmacological Interventions: Potential Application in Alzheimer’s Disease. Ling Li, et al. Mol Neurobiol. ;46(1):64-77. PMC4440689, Fig. 1

Caption: The mevalonate pathway. Pharmacological agents inhibit the activity of key enzymes in the mevalonate pathway () and elicit a series of metabolic and functional changes of downstream molecules (see text for details). PP, pyrophosphate; FPPS, farnesyl PP synthase; FT, farnesyl transferase; FTIs, farnesyl transferase inhibitors; GGT, geranylgeranyl transferase; GGTIs, geranylgeranyl transferase inhibitors.
